# Pyrido[3,4-c]psoralen
KEGG compound C19516

## Properties
- Formula: C14H7NO3
- Exact mass: 237.0426
- Mol weight: 237.21

## Cross-references
- CAS: 85878-62-2
- PubChem: 124490188
- ChEBI: 82528
